Relations between molecules in a Homo sapiens pathway from PANTHER.
The pairs below are inferred automatically from reactions and complexes. Any citations are for those, not for the pair itself.

Each of ACLY, CLYBL catalyses a step that precedes the step catalysed by CS.
CS catalyses a step that precedes the step catalysed by ACLY, CLYBL.
ME1 catalyses a step that precedes the step catalysed by PC [PMID 1993674, 6548474]; PDHA1, PDHA2 [PMID 1993674, 12372595, 16436377].
PC catalyses a step that precedes the step catalysed by CS [PMID 106132, 4826475, 6548474, 6824331, 9585002, 9597748 and 13 more].
PCK1 catalyses a step that precedes the step catalysed by PKLR [PMID 1896471, 2040271, 2981716, 3126495, 8325643, 8967971 and 11 more]; PKM [PMID 1854723, 1896471, 2040271, 2981716, 3126495, 8325643 and 12 more].
Each of PDHA1, PDHA2 catalyses a step that precedes the step catalysed by ACLY, CLYBL, PCK1; CS [PMID 3174635, 6824331, 9045657, 9792662, 9809442, 9933076 and 7 more].
PKLR catalyses a step that precedes the step catalysed by PC, PDHA1, PDHA2.
PKM catalyses a step that precedes the step catalysed by PC [PMID 22574221, 23504317]; PDHA1, PDHA2.
acetyl-CoA is consumed under control of ACLY, ACSS2, CLYBL, CS, PCK1.
pyruvate is consumed under control of PC [PMID 4826475, 6548474, 9585002, 9597748, 10229653, 12437512 and 4 more]; PDHA1, PDHA2 [PMID 12372595, 12651851, 16436377, 21908116].
adenosine 5'-monophosphate is consumed under control of ACSS2.
oxaloacetate(2-) is consumed under control of CS [PMID 106132, 6824331, 9792662, 9809442, 25537779, 28887308 and 1 more].
phosphoenolpyruvate is consumed under control of PKLR [PMID 8967971, 10585400]; PKM [PMID 8967971, 10585400, 25388478].
malate salt is consumed under control of ME1.
citrate salt is consumed under control of ACLY, CLYBL.
coenzyme A is used to produce acetyl-CoA, adenosine 5'-monophosphate.
acetyl-CoA is used to produce citrate salt, coenzyme A, oxaloacetate(2-), phosphoenolpyruvate.
pyruvate is used to produce acetyl-CoA; oxaloacetate(2-) [PMID 4826475, 9585002, 10229653, 12437512, 18613815, 20598931 and 2 more].
adenosine 5'-monophosphate is used to produce coenzyme A.
Each of alanine, lactate is used to produce pyruvate.
oxaloacetate(2-) is used to produce acetyl-CoA, citrate salt.
phosphoenolpyruvate is used to produce pyruvate [PMID 1009117, 7154942, 8967971, 10585400].
malate salt is used to produce oxaloacetate(2-), pyruvate.
citrate salt is used to produce oxaloacetate(2-).
ACLY controls production of oxaloacetate(2-) [PMID 1371749, 22102020, 22718913, 23932781, 24286864, 33917812 and 2 more].
ACSS2 controls production of coenzyme A.
CLYBL controls production of oxaloacetate(2-).
CS controls production of citrate salt.
ME1 controls production of pyruvate [PMID 1935931, 1993674, 7757881, 14596586, 23284632, 24998673 and 1 more].
PC controls production of oxaloacetate(2-) [PMID 4826475, 9585002, 9597748, 10229653, 12437512, 18613815 and 3 more].
PCK1 controls production of phosphoenolpyruvate [PMID 8325643, 17211624, 17888579, 17888580].
Each of PDHA1, PDHA2 controls production of acetyl-CoA.
PKLR controls production of pyruvate [PMID 1896471, 2040271, 3126495, 8967971, 10585400, 11960989 and 4 more].
PKM controls production of pyruvate [PMID 1854723, 1896471, 2040271, 3126495, 8967971, 10585400 and 5 more].
acetyl-CoA reacts with adenosine 5'-monophosphate, citrate salt, oxaloacetate(2-).

Genes (11): ACLY, ACSS2, CLYBL, CS, ME1, PC, PCK1, PDHA1, PDHA2, PKLR, PKM
Small molecules (10): acetyl-CoA; adenosine 5'-monophosphate; alanine; citrate salt; coenzyme A; lactate; malate salt; oxaloacetate(2-); phosphoenolpyruvate; pyruvate

Pathway: Pyruvate metabolism